Organism: Actinomyces naeslundii

Sub-pathway: CO(2) and NH(3) from urea (urease route)
Step 1 of 1: Urease subunit gamma, gene ureA, UniProt Q9Z395, EC 3.5.1.5
  urea + 2 H2O + H(+) = hydrogencarbonate + 2 NH4(+) [RHEA:20557]
  Location: Cytoplasm
  Evidence for the pathway: by sequence model

Pathway: urea degradation (nitrogen metabolism) in Actinomyces naeslundii.
